a 5-methyl-2'-deoxycytidine in DNA (cpd42141) in ModelSEED biochemistry

Formed in:
- S-Adenosyl-L-methionine + a 2'-deoxycytidine in DNA <=> S-Adenosyl-homocysteine + H+ + a 5-methyl-2'-deoxycytidine in DNA (rxn48852)
- H2O + ATP + S-Adenosyl-L-methionine + a 2'-deoxycytidine in DNA <=> ADP + Phosphate + S-Adenosyl-homocysteine + 2 H+ + a 5-methyl-2'-deoxycytidine in DNA (rxn56638)
Consumed in:
- O2 + 2-Oxoglutarate + a 5-methyl-2'-deoxycytidine in DNA <=> CO2 + Succinate + a 5-hydroxymethyl-2'-deoxycytidine in DNA (rxn53342)
- O2 + L-Ascorbate + a 5-methyl-2'-deoxycytidine in DNA <=> CO2 + Glyoxalate + a (8S,9S)-5-glyceryl-2'-deoxycytidine in DNA (rxn54805)
- O2 + L-Ascorbate + a 5-methyl-2'-deoxycytidine in DNA <=> CO2 + Glyoxalate + a (8S,9R)-5-glyceryl-2'-deoxycytidine in DNA (rxn54806)